MNXR102454: Aminophospholipid translocase (pe18111Z1845Z9Z12Z15Z), extracellular

Reaction: Phosphatidylethanolamine (18:1(11Z)/18:4(5Z,9Z,12Z,15Z)) (MNXM146215) [side 1] + H(+) (MNXM1) [side 2] + ADP (MNXM40333) [side 2] + phosphate (MNXM9) [side 2] = Phosphatidylethanolamine (18:1(11Z)/18:4(5Z,9Z,12Z,15Z)) (MNXM146215) [side 2] + ATP (MNXM3) [side 2] + H2O (WATER) [side 2]
Mass and charge balanced. Transport between compartments.
Compounds:
- Phosphatidylethanolamine (18:1(11Z)/18:4(5Z,9Z,12Z,15Z)) (MNXM146215; biggM:pe18111Z1845Z9Z12Z15Z)
- H(+) (MNXM1; mnx:PROTON), H, charge 1, SMILES [H+]
- ADP (MNXM40333; chebi:456216), C10H12N5O10P2, charge -3, SMILES NC1=NC=NC2=C1N=CN2[C@@H]1O[C@H](COP(=O)([O-])OP(=O)([O-])[O-])[C@@H](O)[C@H]1O
- phosphate (MNXM9; chebi:43474), HO4P, charge -2, SMILES [H]OP(=O)([O-])[O-]
- ATP (MNXM3; chebi:30616), C10H12N5O13P3, charge -4, SMILES NC1=NC=NC2=C1N=CN2[C@@H]1O[C@H](COP(=O)([O-])OP(=O)([O-])OP(=O)([O-])[O-])[C@@H](O)[C@H]1O
- H2O (WATER; mnx:WATER), H2O, charge 0, SMILES [H]O[H]

The same reaction in each source database:
- BiGG PE18111Z1845Z9Z12Z15Zt (Aminophospholipid translocase (pe18111Z1845Z9Z12Z15Z), extracellular): ADP C10H12N5O10P2 [cytosol] + H+ [cytosol] + Phosphate [cytosol] + Phosphatidylethanolamine (18:1(11Z)/18:4(5Z,9Z,12Z,15Z)) [extracellular] = ATP C10H12N5O13P3 [cytosol] + H2O H2O [cytosol] + Phosphatidylethanolamine (18:1(11Z)/18:4(5Z,9Z,12Z,15Z)) [cytosol]
- ModelSEED rxn34436 (Aminophospholipid translocase (pe18111Z1845Z9Z12Z15Z), extracellular; Aminophospholipid translocase (pe18111Z1845Z9Z12Z15Z); R_PE18111Z1845Z9Z12Z15Zt): H2O [inside] + ATP [inside] + phosphatidylethanolamine (18:1(11Z)/18:4(5Z,9Z,12Z,15Z)) [inside] = ADP [inside] + Phosphate [inside] + H+ [inside] + phosphatidylethanolamine (18:1(11Z)/18:4(5Z,9Z,12Z,15Z)) [outside]
